Relations between molecules in a Homo sapiens pathway from Biofactoid.
These relations were computed from reaction records, so a cited paper may support only one of the underlying steps.

- STUB1 changes the state of SMAD3.

Genes (2): SMAD3, STUB1

Pathway: PDLIM5 inhibits STUB1-mediated degradation of SMAD3 and promotes the migration and invasion of lung cancer cells.